CDK5R2 (Homo sapiens): relations recorded in Comparative Toxicogenomics Database
This database curates links between chemicals and genes. Its gene-to-gene pairs are inferred by rule, often only because both genes are linked to the same chemical, so the cited papers may not show a direct effect.

CDK5R2 has its expression controlled by TGFB1 [PMID 30165855].
CDK5R2 is affected by 17beta-estradiol [PMID 30165855]; CGP 52608 [PMID 28238834]; Licochalcone B [PMID 33647349]; Resveratrol [PMID 23557933]; acrylamide [PMID 32763439]; aflatoxin B1 [PMID 27153756]; benzo[a]pyrene [PMID 27901495]; cisplatin [PMID 27392435]; copper(II) oxide [PMID 22077320]; folic acid [PMID 21867686]; irinotecan [PMID 15956246]; lead(0) [PMID 28903495]; paracetamol [PMID 22230336]; potassium dichromate [PMID 11678601]; valproic acid [PMID 15901671, 23179753].
CDK5R2 is in a complex with RORA.